S,N-diacylated homocysteines biosynthetic gene cluster (FunBGCs FBGC00526)

Organism: Punctularia strigosozonata HHB-11173 SS5
Core enzymes: HR-PKS

Genes, in cluster order
- KU42-P450-1 (PUNSTDRAFT_101387; EIN09534.1): cytochrome P450 monooxygenase KU42-P450-1
- KU42-P450-2 (PUNSTDRAFT_85939; EIN09535.1): cytochrome P450 monooxygenase KU42-P450-2
- KU42-HKPKS-TE (PUNSTDRAFT_143067; EIN09536.1): polyketide synthase KU42-HKPKS-TE
- KU42-MFS (PUNSTDRAFT_51778; EIN09537.1): major facilitator superfamily transporter KU42-MFS
- KU42-HP (PUNSTDRAFT_51779; EIN09538.1): hypothetical protein KU42-HP
- KU42-oxidoreductase (PUNSTDRAFT_143069; EIN09539.1): glucose-methanol-choline family oxidoreductase KU42-oxidoreductase
- KU42-P450-3 (PUNSTDRAFT_143070; EIN09540.1): cytochrome P450 monooxygenase KU42-P450-3
- KU42-PAP2-like-protein (PUNSTDRAFT_143071; EIN09541.1): PAP2-like protein KU42-PAP2-like-protein

References: PMID 31051070, doi:10.1021/jacs.9b01083